Polypeptide chain elongation in Bradyrhizobium sp. (strain BTAi1 / ATCC BAA-1182)

Class: Protein biosynthesis

Member: Elongation factor P, gene efp (BBta_4012), UniProt A5EIT5
  Location: Cytoplasm
  Function: Involved in peptide bond synthesis. Stimulates efficient translation and peptide-bond synthesis on native or reconstituted 70S ribosomes in vitro. Probably functions indirectly by altering the affinity of the ribosome for aminoacyl-tRNA, thus increasing their reactivity as acceptors for peptidyl transferase.
  Evidence for the pathway: by sequence model
